Receptor: Vangl1
Organism: Mus musculus
Protein name: Vang-like protein 1

Ligands in cell-cell communication lists:
- Lgals3bp (Galectin-3-binding protein): listed by Cain 2020, Skelly 2018